MNXR186758: reaction in the MetaNetX namespace

Reaction: 7beta-hydroxytaxusin + Flavin + H2O = taxusin + Reduced flavin + O2
Not balanced or not checked.

The same reaction in each source database:
- ModelSEED rxn46236: O2 + Reduced flavin + Taxusin = H2O + H+ + Flavin + 7beta-Hydroxytaxusin
